CDC7
Organism: Homo sapiens
Identifier: O00311
Protein name: Cell division cycle 7-related protein kinase

Regulation collected from pathway and interaction resources:
- CDK2 (Cyclin-dependent kinase 2) acts on CDC7 [HINT, HPRD, Kinexus, PhosphoPoint, PhosphoSite, REACH, RLIMS-P, SIGNOR, Sparser, iPTMnet; PMID 10846177, 17927916, 27611229]
- CDK4 (Cyclin-dependent kinase 4) acts on CDC7 [HPRD, Lit-BM-17, PhosphoPoint, REACH, SPIKE; PMID 15232106, 10846177, 17145710]
- DBF4B (Protein DBF4 homolog B) activates CDC7 [BioGRID, HPRD, Wang; PMID 12065429, 15668232]
- CCNA2+CDK2 complex activates CDC7 [SIGNOR; PMID 10846177]
- CCNB1+CDK1 complex activates CDC7 [SIGNOR; PMID 10846177]
- CCNE2+CDK2 complex activates CDC7 [SIGNOR; PMID 10846177]
- CDK1 (Cyclin-dependent kinase 1) activates CDC7 [HPRD, Kinexus, PhosphoSite, SIGNOR, iPTMnet; PMID 10846177]
- CHEK1 (Serine/threonine-protein kinase Chk1) activates CDC7 [SIGNOR; PMID 20068082]
- Signalling regulators without a cited paper, each inhibits CDC7: PPHLN1 [Wang]
- AR (Androgen receptor) regulates transcription of CDC7 [HTRIdb; PMID 20610535]
- E2F4 (Transcription factor E2F4) regulates transcription of CDC7 [ENCODE-proximal, HOCOMOCO, HTRIdb, PAZAR, DoRothEA confidence C; PMID 17531812]
- FOXP3 (Forkhead box protein P3) regulates transcription of CDC7 [HTRIdb; PMID 20554955]
- STAT1 (Signal transducer and activator of transcription 1-alpha/beta) represses transcription of CDC7 [ENCODE-proximal, HOCOMOCO, JASPAR, ORegAnno, PAZAR, DoRothEA confidence A; PMID 22951020]
- hsa-miR-192-5p targets the mRNA of CDC7 [miRTarBase; PMID 19074876]
- hsa-miR-29a-3p targets the mRNA of CDC7 [miRTarBase; PMID 23877787]
- hsa-miR-630 targets the mRNA of CDC7 [ncRDeathDB; PMID 25255219]
- 135564632 inhibits CDC7 [SIGNOR; PMID 22560567]
- Phosphorylation at Ser216 by CDC7 [PhosphoSite]
- Phosphorylation at Ser239 by CDC7 [PhosphoSite]
- Phosphorylation at Ser277 by CDC7 [PhosphoSite]
- Phosphorylation at Ser285 by CDC7 [PhosphoSite]
- Phosphorylation at Ser296 by CDC7 [PhosphoSite]
- Phosphorylation at Ser297 by CDC7 [PhosphoSite]
- Phosphorylation at Ser318 by CDC7 [PhosphoSite]
- Phosphorylation at Thr376 by CDK2 [HPRD, KEA, PhosphoSite, REACH, RLIMS-P, SIGNOR, Sparser; PMID 10846177, 27611229]; CCNA2 [HPRD, KEA, PhosphoSite, REACH, RLIMS-P, SIGNOR, Sparser; PMID 10846177, 27611229]; CDK1 [HPRD, KEA, PhosphoSite, SIGNOR; PMID 10846177]; CCNB1 [HPRD, KEA, PhosphoSite, SIGNOR; PMID 10846177]; CCNE2 [SIGNOR; PMID 10846177]

Intercellular roles and location: intracellular, receptor